Dynamic scenario of metabolic pathway adaptation in tumors and therapeutic approach
Dynamic scenario of metabolic pathway adaptation in tumors and therapeutic approach. Silvia Peppicelli, et al. Oncoscience. 2015;2(3):225-232. PMC4394127, F1

. “Inverse pyramid” of metabolic adaptations of tumor cells.
